HYDROXYLATED-TETRAKETIDE-PYRONE (cpd27223) in ModelSEED biochemistry

formula C7H5O4R, charge 0; SMILES *C(=O)Cc1cc(=O)cc(O)o1

Synonyms: a hydroxylated tetraketide alpha-pyrone; a tetraketide alpha-pyrone

MetaCyc HYDROXYLATED-TETRAKETIDE-PYRONE, TETRAKETIDE-PYRONE

Formed in:
- 3 H+ + 3 Malonyl-CoA + HYDROXY-ACYL-COA <=> 4 CoA + 3 CO2 + HYDROXYLATED-TETRAKETIDE-PYRONE (rxn22509)
- NADP + POLY-HYDROXYLATED-TETRAKETIDE-PYRONE <=> NADPH + H+ + HYDROXYLATED-TETRAKETIDE-PYRONE (rxn44913)
Consumed in:
- 2 NADPH + HYDROXYLATED-TETRAKETIDE-PYRONE <=> 2 NADP + POLY-HYDROXYLATED-TETRAKETIDE-PYRONE (rxn22508)